Organism: Homo sapiens

Causal relations, from stimulus to outcome:
1. CSF2RB (Cytokine receptor common subunit beta) is a component of CSF2RA/CSF2RB (complex).
  Evidence (PMID 9680354; Homo sapiens, monocyte, skeletal muscle): The high-affinity GMR is known to be composed of a specific ligand-binding alpha subunit (GMRα) and a common beta subunit (βc), which is also a component of the interleukins-3 (IL-3) and -5 (IL-5) receptors.
2. CSF2RA (Granulocyte-macrophage colony-stimulating factor receptor subunit alpha) is a component of CSF2RA/CSF2RB (complex).
  Evidence (PMID 9680354; Homo sapiens): The high-affinity GMR is known to be composed of a specific ligand-binding alpha subunit (GMRα) and a common beta subunit (βc), which is also a component of the interleukins-3 (IL-3) and -5 (IL-5) receptors.
3. CSF2 (Granulocyte-macrophage colony-stimulating factor) up-regulates CSF2RA by binding.
  Evidence (PMID 9187659; Homo sapiens): We have determined the nmr structure of a ligand-binding domain of the granulocyte colony-stimulating factor (g-csf) receptor comparisons between the spectra of the 15n-labelled domain with and without g-csf indicate that the major ligand-recognition site is on the fg loop just upstream of the wsxws sequence.
  Evidence (PMID 10572088; Homo sapiens): We have determined the nmr structure of a ligand-binding domain of the granulocyte colony-stimulating factor (g-csf) receptor comparisons between the spectra of the 15n-labelled domain with and without g-csf indicate that the major ligand-recognition site is on the fg loop just upstream of the wsxws sequence.
4. CSF2 up-regulates CSF2RA/CSF2RB (complex) by binding.
  Evidence (PMID 9680354; Homo sapiens, monocyte, skeletal muscle): GM-CSF elicits these diverse responses through the GM-CSF receptor (GMR).
5. CSF2 up-regulates the activity of CSF2RA by binding.
  Evidence (PMID 18551128; Homo sapiens, macrophage): The GM-CSF receptor (CSF2R) is a heterodimer composed of a specific ligand-binding subunit (CSF2Ralpha) and a common signal-transduction subunit (CSF2Rbeta)
6. CSF1 (Macrophage colony-stimulating factor 1) up-regulates CSF2RA by binding.
  Evidence (PMID 10572088; Homo sapiens): Granulocyte-macrophage colony-stimulating factor (gm-csf) is an important hematopoietic cytokine that exerts its effects by interaction with the gm-csf receptor (gmr) on the surface of responsive cells. The gm-csf receptor consists of two subunits: gmralpha, which binds gm-csf with low affinity, and gmrbeta, which lacks intrinsic ligand-binding capability but complexes with gmralpha to form a high-affinity receptor (gmralpha/beta).
7. CSF1 up-regulates the activity of CSF1R by binding.
  Evidence (PMID 39416792; Homo sapiens, macrophage): CSF-1, derived from fibroblasts, tumor cells, etc., is produced in membrane-bound form, secreted glycoproteins and proteoglycans. Currently, CSF-1R is considered to be the sole receptor for CSF-1. These cells regulate macrophage growth, differentiation and function by secreting CSF1. Colony-stimulating factor receptor (CSF1R), a type I single-transmembrane protein, is ubiquitously expressed in myeloid cells such as monocytes, macrophages, neuroglia, and osteoblasts. CSF1R induces receptor homodimerization by binding to either CSF-1 or IL-34, followed by activation of receptor signaling and activation of extracellular pro-cell-survival kinase cascades, including PI3K, ERK1/2, and JNK
  Evidence (PMID 24890514; Homo sapiens, monocyte, skeletal muscle): The CSF-1 receptor (CSF-1R) is activated by the homodimeric growth factors colony-stimulating factor-1 (CSF-1) and interleukin-34 (IL-34)
8. IL34 (Interleukin-34) up-regulates the activity of CSF1R by binding.
  Evidence (PMID 39416792; Homo sapiens, macrophage): CSF-1, derived from fibroblasts, tumor cells, etc., is produced in membrane-bound form, secreted glycoproteins and proteoglycans. Currently, CSF-1R is considered to be the sole receptor for CSF-1. These cells regulate macrophage growth, differentiation and function by secreting CSF1. Colony-stimulating factor receptor (CSF1R), a type I single-transmembrane protein, is ubiquitously expressed in myeloid cells such as monocytes, macrophages, neuroglia, and osteoblasts. CSF1R induces receptor homodimerization by binding to either CSF-1 or IL-34, followed by activation of receptor signaling and activation of extracellular pro-cell-survival kinase cascades, including PI3K, ERK1/2, and JNK
  Evidence (PMID 24890514; Homo sapiens, monocyte, skeletal muscle): The CSF-1 receptor (CSF-1R) is activated by the homodimeric growth factors colony-stimulating factor-1 (CSF-1) and interleukin-34 (IL-34)
9. CSF1R (Macrophage colony-stimulating factor 1 receptor) up-regulates CSF1R by phosphorylation at Tyr723 (SSQGVDTyVEMRPVS), Tyr708 (NIHLEKKyVRRDSGF), Tyr699 (DPEGGVDyKNIHLEK), Tyr809 (DIMNDSNyIVKGNAR).
  Evidence (PMID 15297464; Homo sapiens, leukemia cell): Csf-1r homodimerizes and autophosphorylates on six tyrosines in the cytoplasmic portion of the receptor. Tyr807 is located in the activation loop of the kinase domain (9) and its phosphorylation is important for kinase activity (10). The remaining tyrosines serve as binding sites for proteins containing src homology 2 (sh2) binding domains. Three sites are found in the ki: grb2/mona (tyr697) (11, 12), p85 subunit of phosphatidylinositol 3-kinase (tyr721) (13), and stat1 (tyr706) (14), the c-cbl binding site is in the cooh terminus (tyr974) (15, 16), and the src family kinase (sfk) binding site is in the jmd (y559) (17). These molecules further propagate the csf-1 signal through activation of ras/erk, phosphatidylinositol 3-kinase/akt, and stat proteins.
10. CSF1R down-regulates CSF1R by phosphorylation at Tyr561 (ESYEGNSyTFIDPTQ), Tyr969 (PLLQPNNyQFC).
  Evidence (PMID 15297464; Homo sapiens, leukemia cell): Csf-1-mediated wild-type (wt)-csf-1r phosphorylation was not markedly affected by sfk inhibition, indicating that lack of sfk binding is not responsible for diminished y559f phosphorylation. Unexpectedly, cells expressing y559f were hyperproliferative in response to csf-1. Hyperproliferation correlated with prolonged activation of akt, erk, and stat5 in the y559f mutant. Consistent with a defect in receptor negative regulation, c-cbl tyrosine phosphorylation and csf-1r/c-cbl co-association were almost undetectable in the y559f mutant. Furthermore, y559f underwent reduced multiubiquitination and delayed receptor internalization and degradation. In conclusion, we propose that tyr559 is a switch residue that functions in kinase regulation, signal transduction and, indirectly, receptor down-regulation.
  Evidence (PMID 15297464; Homo sapiens, leukemia cell): Csf-1r homodimerizes and autophosphorylates on six tyrosines in the cytoplasmic portion of the receptor. Tyr807 is located in the activation loop of the kinase domain (9) and its phosphorylation is important for kinase activity (10). The remaining tyrosines serve as binding sites for proteins containing src homology 2 (sh2) binding domains. Three sites are found in the ki: grb2/mona (tyr697) (11, 12), p85 subunit of phosphatidylinositol 3-kinase (tyr721) (13), and stat1 (tyr706) (14), the c-cbl binding site is in the cooh terminus (tyr974) following ligand binding, the csf-1r is rapidly internalized and degraded. This process begins with multiubiquitination of the csf-1r mediated by c-cbl (20), an e3-type ubiquitin ligase
11. CSF1R up-regulates ERK1/2 (protein family) (indirect).
  Evidence (PMID 24890514; Homo sapiens): The Erk1/2 pathway has a central role in CSF-1R-regulated myeloid differentiation. CSF-1 induces early (peaking at ∼5 min) and persistent (starting at 1 h) waves of MEK/Erk1/2 phosphorylation
12. CSF1R up-regulates PLCG2.
  Evidence (PMID 24890514; Homo sapiens): Studies with multipotent precursor cell lines (Fig. 4A) indicate that CSF-1R Tyr-807 and Tyr-721 promote macrophage differentiation via the PLC-γ2 pathway
13. CSF1R increases the expression of SOCS1 by transcriptional regulation (indirect).
  Evidence (PMID 24890514; Homo sapiens): CSF-1R also induces the expression/activation of several other regulators of multipotent progenitor proliferation/differentiation (Fig. 4A). These include […] the adaptor proteins suppressor of cytokine signaling 1 (Socs1)
14. CSF2RA up-regulates JAK2 (indirect).
  Evidence (PMID 9028317; Homo sapiens): We show that the amount of jak2 physically associated with gm-csfr beta chain is increased after gm-csf stimulation and that gm-csf triggers both beta chain and jak2 tyrosine phosphorylation
15. CSF2RA up-regulates STAT5A (indirect).
  Evidence (PMID 7716810; Homo sapiens): A major pathway which mediates the effects of gm-csf on macrophages involves activation of the latent transcription factor stat5a via a janus kinase 2 (jak2)-dependent pathway.
16. CSF2RA up-regulates the activity of JAK2 by binding.
  Evidence (PMID 8977526; Homo sapiens): JAK2 is a primary kinase regulating all the known activities of GM-CSF. JAK2 mediates GM-CSF induced c-fos activation through receptor phosphorylation and Shc/PTP 1D activation.
17. CSF2RA/CSF2RB (complex: CSF2RA, CSF2RB) up-regulates the activity of ERK1/2 (protein family) (indirect).
  Evidence (PMID 19436055; Homo sapiens, monocyte, skeletal muscle): As a consequence of Jak2 activation and tyrosine phosphorylation of the cytoplasmic tail of beta-c, Src homology 2 and phosphotyrosine binding domain proteins are recruited to the active receptor and initiate the major tyrosine phosphorylation-dependent signaling pathways, including the Jak/signal transducer and activator of transcription, Ras/mitogen-activated protein kinase, and phosphatidylinositol 3 (PI-3) kinase pathways
18. CSF2RA/CSF2RB (complex) up-regulates the activity of PI3K (complex) by binding.
  Evidence (PMID 19436055; Homo sapiens): As a consequence of Jak2 activation and tyrosine phosphorylation of the cytoplasmic tail of βc, Src homology 2 and phosphotyrosine binding domain proteins are recruited to the active receptor and initiate the major tyrosine phosphorylation-dependent signaling pathways, including the Jak/signal transducer and activator of transcription, Ras/mitogen-activated protein kinase, and phosphatidylinositol 3 (PI-3) kinase pathways
19. SOCS1 (Suppressor of cytokine signaling 1) destabilizes JAK2 by ubiquitination.
  Evidence (PMID 14522994; Homo sapiens): Shp-2 regulates socs-1-mediated janus kinase-2 ubiquitination/degradation downstream of the prolactin receptor
20. SOCS1 down-regulates Proliferation (phenotype) (indirect).
  Evidence (PMID 24890514; Homo sapiens): Socs1 associates with CSF-1R pTyr-697 and pTyr721 binding sites to inhibit proliferation by an unknown mechanism
21. JAK2 (Tyrosine-protein kinase JAK2) up-regulates the activity of CSF2RA/CSF2RB (complex) by phosphorylation.
  Evidence (PMID 8977526; Homo sapiens, macrophage): JAK2 is a primary kinase regulating all the known activities of GM-CSF. JAK2 mediates GM-CSF induced c-fos activation through receptor phosphorylation and Shc/PTP 1D activation.
  Evidence (PMID 19436055; Homo sapiens, monocyte, skeletal muscle): The GM-CSF receptor does not have intrinsic tyrosine kinase activity, but associates with the tyrosine kinase Jak2 that is required for βc transphosphorylation and the initiation of signaling and biological activity
22. JAK2 up-regulates the activity of CSF2RA by phosphorylation.
  Evidence (PMID 8977526; Homo sapiens, macrophage): JAK2 is a primary kinase regulating all the known activities of GM-CSF. JAK2 mediates GM-CSF induced c-fos activation through receptor phosphorylation and Shc/PTP 1D activation.
23. JAK2 up-regulates JAK2 by phosphorylation at Tyr868 (GSVEMCRyDPLQDNT), Tyr221 (IRAKIQDyHILTRKR), Tyr966 (QICKGMEyLGTKRYI).
  Evidence (PMID 20304997; Homo sapiens, HEK-293 cell): Tyrosines 868, 966, and 972 in the kinase domain of jak2 are autophosphorylated and required for maximal jak2 kinase activity
  Evidence (PMID 15143187; Homo sapiens, HEK-293 cell): Autophosphorylation of jak2 on tyrosines 221 and 570 regulates its activity with phosphorylation of tyrosine 221 increasing kinase activity
24. JAK2 up-regulates the activity of JAK2 by phosphorylation at Tyr221 (IRAKIQDyHILTRKR), Tyr637 (KFGSLDTyLKKNKNC), Tyr1007 (VLPQDKEyYKVKEPG), Tyr201 (DQTPLAIyNSISYKT), Tyr813 (NSLFTPDyELLTEND), Tyr972 (EYLGTKRyIHRDLAT).
  Evidence (PMID 15143187; Homo sapiens, HEK-293 cell): JAK2 is autophosphorylated on tyrosines 221 and 1007. tyrosines 221 and 570 in JAK2 may serve as regulatory sites in JAK2, with phosphorylation of tyrosine 221 increasing kinase activity and phosphorylation of tyrosine 570 decreasing kinase activity
  Evidence (PMID 19364823; Homo sapiens, HEK-293 cell; 16705160:The effect of Ser523 on Jak2 function was independent of Tyr570-mediated inhibition.): Analysis of in vitro autophosphorylated jak2while cytokine receptor stimulation mediates the phosphorylation of both tyr317 and tyr637, these residues oppositely regulate jak2-dependent signaling: the mutation of tyr317 enhances jak2 function, suggesting a role for the phosphorylation of tyr317 in the inhibition of jak2. Conversely, mutation of tyr637 reduces jak2 signaling, suggesting a role for the phosphorylation of this residue in the activation of jak2.
  Evidence (PMID 9111318; in vitro): Multiple autophosphorylation sites on Jak2, including Y1007 and Y1008. Activation of Jak2 catalytic activity requires phosphorylation of Y1007 in the kinase activation loop.
  Evidence (PMID 17027227; Chlorocebus aethiops, COS-7 cell): Site of Jak2 tyrosine autophosphorylation; namely, tyrosine 201. Jak2 tyrosine residue 201 was the principal mediator of SHP-2 binding as conversion of this tyrosine residue to phenylalanine abolished this interaction
  Evidence (PMID 15121872; Homo sapiens, HEK-293 cell; 16705160:The effect of Ser523 on Jak2 function was independent of Tyr570-mediated inhibition.): Tyrosine 813 is a site of jak2 autophosphorylation critical for activation of jak2 by sh2-b betawe show that phosphorylation of tyrosine 813 is required for the sh2 domain-containing adapter protein sh2-b beta to bind jak2 and to enhance the activity of jak2 and stat5b.
  Evidence (PMID 20304997; Homo sapiens, HEK-293 cell): Tyrosines 868, 966, and 972 in the kinase domain of jak2 are autophosphorylated and required for maximal jak2 kinase activity
25. JAK2 down-regulates the activity of JAK2 by phosphorylation at Tyr570 (VRREVGDyGQLHETE), Ser523 (GVSDVPTsPTLQRPT).
  Evidence (PMID 15143187; Homo sapiens, HEK-293 cell): JAK2 is autophosphorylated on tyrosines 221 and 1007. tyrosines 221 and 570 in JAK2 may serve as regulatory sites in JAK2, with phosphorylation of tyrosine 221 increasing kinase activity and phosphorylation of tyrosine 570 decreasing kinase activity
  Evidence (PMID 21841788; Homo sapiens): The jak2 jh2 domain functions as a negative regulator and is presumed to be a catalytically inactive pseudokinase, but the mechanism(s) for its inhibition of jak2 remains unknown. Here we show that jh2 is a dual-specificity protein kinase that phosphorylates two negative regulatory sites in jak2: ser523 and tyr570.
26. JAK2 up-regulates the activity of STAT5A by phosphorylation.
  Evidence (PMID 9575217; Homo sapiens, macrophage): Jak2 kinase induces tyrosine phosphorylation, dimerization, nuclear translocation, and dna binding of a concomitantly expressed stat5 protein
27. JAK2 acts, with unknown effect, on JAK2 by phosphorylation at Tyr1007 (VLPQDKEyYKVKEPG).
  Evidence (PMID 9111318; in vitro): Within the Jak2 kinase domain, there is a region that has considerable sequence homology to the regulatory region of the insulin receptor and contains two tyrosines, Y1007 and Y1008, that are potential regulatory sites. Y1007 and Y1008 are sites of trans- or autophosphorylation in vivo and in in vitro kinase reactions. Mutation of Y1007, or both Y1007 and Y1008, to phenylalanine essentially eliminated kinase activity, whereas mutation of Y1008 to phenylalanine had no detectable effect on kinase activity
28. JAK2 down-regulates JAK2 by phosphorylation at Tyr317 (TEQDLQLyCDFPNII).
  Evidence (PMID 19364823; Homo sapiens, HEK-293 cell; 16705160:the phosphorylation of Jak2 on Ser523 inhibits Jak2 activity and represents a novel mechanism for the regulation of Jak2-dependent cytokine signaling.): Analysis of in vitro autophosphorylated jak2while cytokine receptor stimulation mediates the phosphorylation of both tyr317 and tyr637, these residues oppositely regulate jak2-dependent signaling: the mutation of tyr317 enhances jak2 function, suggesting a role for the phosphorylation of tyr317 in the inhibition of jak2. Conversely, mutation of tyr637 reduces jak2 signaling, suggesting a role for the phosphorylation of this residue in the activation of jak2.
29. JAK2 up-regulates STAT5A by phosphorylation at Tyr694 (LAKAVDGyVKPQIKQ).
  Evidence (PMID 9575217; Saccharomyces cerevisiae): Our mutational analysis suggests that the Stat5 SH2 domain is essential for the interaction with Jak2 and that the kinase domain of Jak2 is sufficient for Jak2-Stat5 interaction. Therefore, the Jak kinase domain may be all that is needed to cause Stat phosphorylation in situations where receptor docking is dispensable. [...] Most obviously, mutation of Tyr694 (Stat5a) or Tyr699 (Stat5b) to phenylalanine abolishes phosphorylation
30. PLCG2 (1-phosphatidylinositol 4,5-bisphosphate phosphodiesterase gamma-2) up-regulates Macrophage_differentiation (phenotype) (indirect).
  Evidence (PMID 24890514; Homo sapiens): Studies with multipotent precursor cell lines (Fig. 4A) indicate that CSF-1R Tyr-807 and Tyr-721 promote macrophage differentiation via the PLC-γ2 pathway
31. PLCG2 down-regulates Proliferation (phenotype) (indirect).
  Evidence (PMID 29430764; Rattus norvegicus, AS-30D cell): PLCγ2 promotes apoptosis while inhibits proliferation in rat hepatocytes through PKCD/JNK MAPK and PKCD/p38 MAPK signalling
32. STAT5A (Signal transducer and activator of transcription 5A) up-regulates Survival (phenotype) (indirect).
  Evidence (PMID 19436055; Homo sapiens, monocyte, skeletal muscle): The alternative survival and proliferation pathway triggered by higher concentrations of GM-CSF is dependent on the dodecamer assembly and involves the Jak/STAT, Ras/mitogen-activated protein kinase, and PI-3 kinase pathways
33. STAT5A up-regulates Proliferation (phenotype) (indirect).
  Evidence (PMID 20535135; Homo sapiens, mast cell): Specifically, SCF-induced activation of JAK2 in human mast cells has been shown to activate STAT5 and STAT6. STAT5 contributes to mast cell homeostasis, by mediating proliferation, survival, and mediator release.
  Evidence (PMID 15353555; Homo sapiens, culture condition:CD34+ cell): Here we report that a persistent activation of STAT5A in human CD34+ cells results in enhanced self-renewal. STAT5A drives the expression of a number of proto-oncogenes and cytokines in human CD34+ cells, as well as a number of erythroid-specific genes, favoring erythroid over myeloid differentiation and providing a long-term proliferative advantage for erythroid progenitors.
  Evidence (PMID 10072077; Homo sapiens): Here, we demonstrate that, while lymphoid development is normal, Stat5a/b mutant peripheral T cells are profoundly deficient in proliferation and fail to undergo cell cycle progression or to express genes controlling cell cycle progression
34. PI3K (complex: PIK3R1, PIK3CA) up-regulates Proliferation (phenotype) (indirect).
  Evidence (PMID 19436055; Homo sapiens, monocyte, skeletal muscle): Low pM concentrations of GM-CSF mediate βc Ser585 phosphorylation, leading to 14-3-3 binding, PI-3 kinase activation, and hemopoietic cell survival, whereas at concentrations of 10 pM or more, GM-CSF mediates βc Tyr577 phosphorylation, Shc recruitment, and PI-3 kinase activation, thereby promoting both survival and proliferation.
35. PI3K (complex) up-regulates Survival (phenotype) (indirect).
  Evidence (PMID 19436055; Homo sapiens, monocyte, skeletal muscle): Low pM concentrations of GM-CSF mediate βc Ser585 phosphorylation, leading to 14-3-3 binding, PI-3 kinase activation, and hemopoietic cell survival, whereas at concentrations of 10 pM or more, GM-CSF mediates βc Tyr577 phosphorylation, Shc recruitment, and PI-3 kinase activation, thereby promoting both survival and proliferation.
  Evidence (PMID 14665640; Chlorocebus aethiops, COS cell): Signal transduction pathways triggered by Tie2 have been extensively examined. Tyr-1101of Tie2 directly associates in a phosphotyrosine (pTyr)-dependent manner with the p85 regulatory subunit of phosphatidylinositol (PI) 3-kinase, which in turn activate PI 3-kinase, leading to cell motility and survival
36. ERK1/2 (protein family: MAPK3, MAPK1) down-regulates JAK2 by phosphorylation at Ser523 (GVSDVPTsPTLQRPT).
  Evidence (PMID 16705159; Chlorocebus aethiops, COS cell; 16705160:the phosphorylation of Jak2 on Ser523 inhibits Jak2 activity and represents a novel mechanism for the regulation of Jak2-dependent cytokine signaling.): We hypothesize that phosphorylation of ser523 in jak2 by erks 1 and/or 2 or other as-yet-unidentified kinases acts in a negative feedback manner
37. ERK1/2 (protein family) up-regulates STAT5A by phosphorylation.
  Evidence (PMID 10194762; Homo sapiens, ovary; inferred from 70% family members): Serine 780 is the only substrate in full-length stat5a for active erk
38. ERK1/2 (protein family) up-regulates Survival (phenotype) (indirect).
  Evidence (PMID 15526160; Homo sapiens, mast cell): Numerous studies have implicated the critical importance of the Ras/Erk pathway in cell division and survival
  Evidence (PMID 11602185; Homo sapiens, monocyte, skeletal muscle): The GM-CSF promoted cell survival and proliferation correlated with MEK-1 dependent ERK1/2, Elk-1 and CREB phosphorylation and Egr-1, c-Fos expression as well as with increased STAT-5, AP-1, c-Myb and NF-kappaB DNA-binding.
39. ERK1/2 (protein family) up-regulates Proliferation (phenotype) (indirect).
  Evidence (PMID 11602185; Homo sapiens, monocyte, skeletal muscle): The GM-CSF promoted cell survival and proliferation correlated with MEK-1 dependent ERK1/2, Elk-1 and CREB phosphorylation and Egr-1, c-Fos expression as well as with increased STAT-5, AP-1, c-Myb and NF-kappaB DNA-binding.
  Evidence (PMID 24743741; Homo sapiens): Activation of PDGFRα stimulates proliferation of PDGFRα(+) cells through PI3K-Akt and MEK2-MAPK signaling pathways, and aberrant accumulation of PDGFRα(+) cells was conspicuous in muscles of patients with both genetic and non-genetic muscle diseases.
  Evidence (PMID 20219869; Mus musculus): Furthermore, stimulation of myoblasts with CCL2, CCL3, or CCL4 was sufficient to induce phosphorylation and activation of ERK1/2. This outcome may be functionally important because ERK1/2 activation is a component of the pathway through which many mitogenic growth factors can stimulate cell proliferation.
  Evidence (PMID 19819937; Homo sapiens): In addition to the JAK2–STAT5 pathway, the Ras GTPase–extracellular signal-regulated kinase (Ras–ERK) pathway has also been implicated in signaling of IL-5 and is important for IL-5-dependent cell survival, proliferation and differentiation of eosinophils.
  Evidence (PMID 20219869; Homo sapiens, skeletal muscle): ERK1/2 activation is a component of the pathway through which many mitogenic growth factors can stimulate cell proliferation
40. ERK1/2 (protein family) up-regulates Macrophage_differentiation (phenotype) (indirect).
  Evidence (PMID 24890514; Homo sapiens): The Erk1/2 pathway has a central role in CSF-1R-regulated myeloid differentiation. CSF-1 induces early (peaking at ∼5 min) and persistent (starting at 1 h) waves of MEK/Erk1/2 phosphorylation

Genes: CSF1, CSF1R, CSF2, CSF2RA, CSF2RB, IL34, JAK2, MAPK1, MAPK3, PIK3CA, PIK3R1, PLCG2, SOCS1, STAT5A

Pathway: Monocyte: Macrophage differentiation
SIGNOR pathway: SIGNOR-MonoMAC

The CSF-1 receptor (CSF-1R) signaling pathway plays important roles in development and in innate immunity by regulating the development of most tissue macrophages. Upon binding with its ligand, CSF1R activates several downstream entities, leading to the inhibition of monocytes proliferation while enhancing their differentiation into macrophages.